Thiamine diphosphate biosynthesis in Chlorobium phaeobacteroides (strain BS1)

Class: Cofactor biosynthesis

Member: Phosphomethylpyrimidine synthase, gene thiC (Cphamn1_0909), UniProt B3EPH6, EC 4.1.99.17
  5-amino-1-(5-phospho-beta-D-ribosyl)imidazole + S-adenosyl-L-methionine = 4-amino-2-methyl-5-(phosphooxymethyl)pyrimidine + CO + 5'-deoxyadenosine + formate + L-methionine + 3 H(+) [RHEA:24840]
  Cofactors: [4Fe-4S] cluster
  Evidence for the pathway: by sequence model
Member: Thiazole synthase, gene thiG (Cphamn1_1556), UniProt B3EK52, EC 2.8.1.10
  [ThiS sulfur-carrier protein]-C-terminal-Gly-aminoethanethioate + 2-iminoacetate + 1-deoxy-D-xylulose 5-phosphate = [ThiS sulfur-carrier protein]-C-terminal Gly-Gly + 2-[(2R,5Z)-2-carboxy-4-methylthiazol-5(2H)-ylidene]ethyl phosphate + 2 H2O + H(+) [RHEA:26297]
  Location: Cytoplasm
  Evidence for the pathway: by sequence model
